MNXR204073: reaction in the MetaNetX namespace

Reaction: 3alpha,12alpha-dihydroxy-7-oxo-5beta-cholanate (MNXM1092863) [side 1] = 3alpha,12alpha-dihydroxy-7-oxo-5beta-cholanate (MNXM1092863) [side 2]
Mass and charge balanced. Transport between compartments.
Compounds:
- 3alpha,12alpha-dihydroxy-7-oxo-5beta-cholanate (MNXM1092863; chebi:11893), C24H37O5, charge -1, SMILES C[C@H](CCC(=O)[O-])[C@H]1CC[C@H]2[C@@H]3C(=O)C[C@@H]4C[C@H](O)CC[C@]4(C)[C@H]3C[C@H](O)[C@]12C

The same reaction in each source database:
- VMH 7OCHOLATEtex: 3alpha,12alpha-Dihydroxy-7-oxo-5beta-cholanate [extracellular] => 3alpha,12alpha-Dihydroxy-7-oxo-5beta-cholanate [periplasm]
